# Homoserine O-succinyltransferase (metA, b4013, UniProt P07623); also called Homoserine O-transsuccinylase, HTS

Organism: Escherichia coli K-12 MG1655
EC: 2.3.1.46
Location: Cytoplasm
General function: Involved in transferase activity, transferring acyl groups
Specific function: Succinyl-CoA + L-homoserine = CoA + O- succinyl-L-homoserine

## Reactions
L-Homoserine + Succinyl-CoA => Coenzyme A + O-Succinyl-L-homoserine

## Metabolites
Coenzyme A; L-Homoserine; O-Succinyl-L-homoserine; Succinyl-CoA

## Gene Ontology
Component: cell part; cytoplasm; intracellular part
Function: acyltransferase activity; catalytic activity; transferase activity; transferase activity, transferring acyl groups; transferase activity, transferring acyl groups other than amino-acyl groups
Process: cellular amino acid and derivative metabolic process; cellular amino acid metabolic process; cellular metabolic process; homoserine metabolic process; L-methionine biosynthetic process from homoserine via O-succinyl-L-homoserine and cystathionine; L-methionine biosynthetic process from L-homoserine via cystathionine; metabolic process; serine family amino acid metabolic process

## References
PMID 8265357, PMID 9278503, PMID 10572016, PMID 3050899, PMID 2654885, PMID 16738553, PMID 6094503